Cysteine Metabolism in Escherichia coli ATCC 8739
Subsystem of iEC1349_Crooks, a genome-scale metabolic model of Escherichia coli ATCC 8739. It holds 13 reactions and 25 genes.
The model file names no subsystems; reactions are grouped by the subsystem or pathway that their identifiers have in BiGG, VMH, KEGG or MetaCyc, so a group may be only a fragment of its pathway.

1. Alanyl aminopeptidase (cys-gly) (AMPTASECG), EC 3.4.11.2, 3.4.13.18, 3.4.11.23, 3.4.11.1, 3.4.13.-
   Cys Gly + H2O -> L-Cysteine + Glycine  (cytosol)
   Genes: ECOLC_RS17970 or ECOLC_RS14315 or ECOLC_RS20185 or ECOLC_RS06205

2. Cysteine Desulfhydrase (CYSDS), EC 4.4.1.28, 4.4.1.8, 4.4.1.1
   L-Cysteine + H2O -> Hydrogen sulfide + Ammonium + Pyruvate  (cytosol)
   Genes: ECOLC_RS23140 or ECOLC_RS03655

3. Cysteine synthase (CYSS), EC 2.5.1.47, 2.5.1.65
   O-Acetyl-L-serine + Hydrogen sulfide -> Acetate + L-Cysteine + H+  (cytosol)
   Genes: ECOLC_RS06775 or ECOLC_RS06745

4. D-cysteine desulfhydrase (CYSDDS), EC 4.4.1.15
   D-Cysteine + H2O -> Hydrogen sulfide + Ammonium + Pyruvate  (cytosol)
   Genes: ECOLC_RS09220

5. L-cysteine sulfinic acid desulfurase (CYSSADS), EC 4.1.1.12, 4.4.1.1
   3-Sulfino-L-alanine + 2 H+ -> L-Alanine + Sulfur dioxide  (cytosol)
   Genes: ECOLC_RS04830

6. Sulfate adenyltransferase (SADT2), EC 2.7.7.4
   ATP + GTP + H2O + Sulfate -> Adenosine 5'-phosphosulfate + GDP + Phosphate + Diphosphate  (cytosol)
   Genes: ECOLC_RS05130 and ECOLC_RS05125

7. Adenylyl-sulfate kinase (ADSK), EC 2.7.1.25
   Adenosine 5'-phosphosulfate + ATP -> ADP + H+ + 3'-Phosphoadenylyl sulfate  (cytosol)
   Genes: ECOLC_RS05135

8. Phosphoadenylyl-sulfate reductase (thioredoxin) (PAPSR), EC 1.8.4.8
   3'-Phosphoadenylyl sulfate + Reduced thioredoxin -> 2 H+ + Adenosine 3',5'-bisphosphate + Sulfite + Oxidized thioredoxin  (cytosol)
   Genes: (ECOLC_RS05075 and ECOLC_RS05880) or (ECOLC_RS05075 and ECOLC_RS22790)

9. 3',5'-bisphosphate nucleotidase (BPNT), EC 3.1.3.7, 3.1.3.97
   H2O + Adenosine 3',5'-bisphosphate -> AMP + Phosphate  (cytosol)
   Genes: ECOLC_RS20395

10. Sulfite reductase (NADPH2) (SULR), EC 1.8.1.2
   5 H+ + 3 NADPH + Sulfite -> 3 H2O + Hydrogen sulfide + 3 NADP+  (cytosol)
   Genes: ECOLC_RS05070 and ECOLC_RS05065

11. Phosphoadenylyl-sulfate reductase (glutaredoxin) (PAPSR2), EC 1.8.4.8
   Glutaredoxin (reduced) + 3'-Phosphoadenylyl sulfate -> Glutaredoxin (oxidized) + 2 H+ + Adenosine 3',5'-bisphosphate + Sulfite  (cytosol)
   Genes: (ECOLC_RS05075 and ECOLC_RS14755) or (ECOLC_RS05075 and ECOLC_RS13600) or (ECOLC_RS05075 and ECOLC_RS10620) or (ECOLC_RS05075 and ECOLC_RS00520)

12. Serine O-acetyltransferase (SERAT), EC 2.3.1.30
   Acetyl-CoA + L-Serine <-> O-Acetyl-L-serine + CoA  (cytosol)
   Genes: ECOLC_RS00535

13. 3-mercaptopyruvate sulfurtransferase (MCPST), EC 2.8.1.2
   Hydrogen cyanide + Mercaptopyruvate -> H+ + Pyruvate + Thiocyanate  (cytosol)
   Genes: ECOLC_RS06215

Genes: ECOLC_RS05135, ECOLC_RS17970, ECOLC_RS14315, ECOLC_RS20185, ECOLC_RS06205, ECOLC_RS20395, ECOLC_RS09220, ECOLC_RS23140, ECOLC_RS03655, ECOLC_RS06775, ECOLC_RS06745, ECOLC_RS04830, ECOLC_RS05075, ECOLC_RS05880, ECOLC_RS22790, ECOLC_RS14755, ECOLC_RS13600, ECOLC_RS10620, ECOLC_RS00520, ECOLC_RS05130, ECOLC_RS05125, ECOLC_RS00535, ECOLC_RS05070, ECOLC_RS05065, ECOLC_RS06215